Regulated operon: rapJ
Organism: Bacillus subtilis 168
Source: DBTBS 4.1

Genes
Genes Synonyms Direction Genome position Function COG ID
rapJ ycdE + 304430..305551

 

Operon evidence: Northern blotting (1.0 kb transcript); upstream gene is on the opposite strand
Reference: BSORF

Promoters

No Data

Terminator

Terminator sequence Absolute position Position from stop codon Free energy [kcal/mol] Downstream of
AAATGGCAGAGAACTACAGGTTCTCTGCTTTTTTTGTGCTGTT
     >>>>>>>>>>   <<<<<<<<<<
305558..305580
7..29
-17.4
rapJ
